# LexA regulon

Organism: Agrobacterium tumefaciens str. C58 (Cereon)
Source: RegPrecise 3
Regulator type: Transcription factor
Regulation mode: repressor
Size: 25 genes in 19 operons
Method: comparative genomics reconstruction; positions are relative to the first gene's start codon

Regulated operons:
- rmuC. Site: GTTCTTGTTTTGATC at -9 (score 5.3). Genes: rmuC (Atu0365): DNA recombination protein RmuC.
- lexA. Site: GTTCTGTATTTGTTT at -52 (score 5.1). Genes: lexA (Atu1395): SOS-response repressor and protease LexA (EC 3.4.21.88).
- uvrA. Site: GTTCCTTTTTTGTTC at -149 (score 5.4). Genes: uvrA (Atu1513): Excinuclease ABC subunit A.
- PF04055. Site: GTTCTTGTATTGTTC at -179 (score 5.2). Genes: PF04055 (Atu0721): Radical SAM domain protein.
- recA. Sites: AAACGAAAGCAGAAC at -142 (score -0.2); GAACAAATAGAGTAC at -74 (score 0.8). Genes: recA (Atu1874): Recombinase A.
- radA. Site: AAACAAGAAGAAAAC at -24 (score -0.4). Genes: radA (Atu1077): DNA repair protein RadA.
- uvrD. Site: GAATAAAAGCAGAAC at -57 (score 0.1). Genes: uvrD (Atu2057): ATP-dependent DNA helicase II.
- mgpS. Site: GAACAAAAACGGAAT at -291 (score 0.5). Genes: mgpS (Atu2753): ATP-dependent helicase.
- dnaE. Site: GAACAAAATGAGAAC at -239 (score 0.9). Genes: dnaE (Atu1292): DNA polymerase III alpha subunit (EC 2.7.7.7).
- imuA-imuB-dnaE2. Site: GAACAAACAATGAAC at -76 (score 1.4). Genes: imuA (Atu5098): Predicted RecA/RadA recombinase; imuB (Atu5099): DNA polymerase-like protein PA0670; dnaE2 (Atu5100): DNA polymerase III alpha subunit (EC 2.7.7.7).
- imuA-imuB-dnaE2. Site: GAACAAAACAAGAAC at -53 (score 0.8). Genes: imuA (Atu3230): Predicted RecA/RadA recombinase; imuB (Atu3229): DNA polymerase-like protein PA0670; dnaE2 (Atu3228): DNA polymerase III alpha subunit (EC 2.7.7.7).
- PF01443. Site: ATTCATCTTTCGTTC at -58 (score 4.5). Genes: PF01443 (Atu2026): RecD-like DNA helicase Atu2026.
- uvrD2. Site: GTTCAGCATTTGTTC at -134 (score 5.1). Genes: uvrD2 (Atu4619): ATP-dependent DNA helicase II.
- greA. Site: GTTCACTATATGTTC at -215 (score 4.9). Genes: greA (Atu2182): Transcription elongation factor GreA.
- uvrB. Site: GTTTCCTTTTTGTAC at -71 (score 4.5). Genes: uvrB (Atu2001): Excinuclease ABC subunit B.
- dinP. Site: GTTCTGGTTTTGTTT at -88 (score 5.2). Genes: dinP (Atu1294): DNA polymerase IV (EC 2.7.7.7).
- ssb. Site: GAACAAAAAAGGAAC at -172 (score 0.9). Genes: ssb (Atu1512): Single-stranded DNA-binding protein.
- ruvC-ruvA-ruvB. Site: GTTGTCGTTTTGTTC at -58 (score 5). Genes: ruvC (Atu3724): Crossover junction endodeoxyribonuclease RuvC (EC 3.1.22.4); ruvA (Atu3723): Holliday junction DNA helicase RuvA; ruvB (Atu3722): Holliday junction DNA helicase RuvB.
- yifB. Sites: GCTCCCGGTTTGTTC at -170 (score 4.4); GTTCTTGTTTTATTC at -97 (score 5). Genes: yifB (Atu0311): Conserved hypothetical protein.

Biological process: SOS response
Effector: DNA damage
Regulator family: LexA
Regulator locus tag: Atu1395
Regulog: LexA - Rhizobiales
